An enzyme

Name of this enzyme: Transferred to 1.14.14.99
EC 1.14.13.47
Class: Oxidoreductases > Acting on paired donors, with incorporation or reduction of molecular oxygen > With NADH or NADPH as one donor, and incorporation of one atom of oxygen into the other donor

## Comment
  Transferred entry: (S)-limonene 3-monooxygenase. Now EC 1.14.14.99, (S)-limonene 3-monooxygenase

## History
  EC 1.14.13.47 created 1992, modified 2003, deleted 2018
